Glycan: (Gal)2 (GalNAc)1 (GlcNAc)2 (LFuc)2 (Neu5Ac)1
KEGG glycan G05233

Properties:
  Mass: 1535.4
  Composition: (Gal)2 (GalNAc)1 (GlcNAc)2 (LFuc)2 (Neu5Ac)1

Cross-references:
  CCSD
  GlyTouCan: G76986FH
  JCGGDB: JCGG-STR011511
